Causal activity model. Organism: Mus musculus.

1. activity of Diaph1 [genetic interaction: PMID 23890216]
   occurs in: brain [PMID 23890216]
   is causally upstream of or within multicellular organismal locomotion [genetic interaction: PMID 23890216]
2. activity of Diaph2 [genetic interaction: PMID 23890216]
   occurs in: brain [PMID 23890216]
   is causally upstream of or within multicellular organismal locomotion [genetic interaction: PMID 23890216]
3. activity of Diaph1 [genetic interaction: PMID 23890216]
   occurs in: neuron [PMID 23890216]
   is causally upstream of or within negative regulation of neuron projection regeneration [genetic interaction: PMID 23890216]
4. activity of Diaph2 [genetic interaction: PMID 23890216]
   occurs in: neuron [PMID 23890216]
   is causally upstream of or within negative regulation of neuron projection regeneration [genetic interaction: PMID 23890216]
5. activity of Diaph1 [genetic interaction: PMID 23890216]
   is causally upstream of or within neuron projection retraction [genetic interaction: PMID 23890216]
6. activity of Diaph2 [genetic interaction: PMID 23890216]
   is causally upstream of or within neuron projection retraction [genetic interaction: PMID 23890216]
7. activity of Diaph1 [genetic interaction: PMID 23890216]
   is causally upstream of or within intracellular protein localization [genetic interaction: PMID 23890216]
8. activity of Diaph2 [genetic interaction: PMID 23890216]
   is causally upstream of or within intracellular protein localization [genetic interaction: PMID 23890216]
9. activity of Diaph1 [genetic interaction: PMID 23890216]
   is causally upstream of or within ephrin receptor signaling pathway [genetic interaction: PMID 23890216]
10. activity of Diaph2 [genetic interaction: PMID 23890216]
   is causally upstream of or within ephrin receptor signaling pathway [genetic interaction: PMID 23890216]
11. activity of Diaph1 [genetic interaction: PMID 23890216]
   is causally upstream of or within axon midline choice point recognition [genetic interaction: PMID 23890216]
12. activity of Diaph2 [genetic interaction: PMID 23890216]
   is causally upstream of or within axon midline choice point recognition [genetic interaction: PMID 23890216]

Gene products: Diaph1, Diaph2

Model: Diaph1, Diaph2 mouse PMID:23890216